MNXR196555: reaction in the MetaNetX namespace

Reaction: chi,chi-caroten-18-oate (MNXM13311) + 2 a reduced two electron carrier (MNXM36) = 2 Acceptor (MNXM8975) + chi,chi-Caroten-18-ol (MNXM9723) + H2O (WATER)
Not balanced or not checked.
Compounds:
- chi,chi-caroten-18-oate (MNXM13311; metacycM:CPD-11460), C40H45O2, charge -1, SMILES CC1=CC=C(/C=C/C(C)=C/C=C/C(C)=C/C=C/C=C(C)/C=C/C=C(C)/C=C/C2=CC=C(C(=O)[O-])C(C)=C2C)C(C)=C1C
- a reduced two electron carrier (MNXM36; metacycM:Donor-H2), H4*, charge 0, SMILES [H][*]([H])([H])[H]
- Acceptor (MNXM8975; keggC:C00028)
- chi,chi-Caroten-18-ol (MNXM9723; chebi:177826), C40H48O, charge 0, SMILES CC1=CC=C(/C=C/C(C)=C/C=C/C(C)=C/C=C/C=C(C)/C=C/C=C(C)/C=C/C2=CC=C(CO)C(C)=C2C)C(C)=C1C
- H2O (WATER; mnx:WATER), H2O, charge 0, SMILES [H]O[H]

The same reaction in each source database:
- ModelSEED rxn42712: H2O + 2 Acceptor + 18-hydroxy-chi,chi-carotene = H+ + chi,chi-caroten-18-oate + 2 Donor-H2
